beauvericin
Sus scrofa, Comparative Toxicogenomics Database, MeSH C004456

Beauvericin results in increased expression of mRNA:
- ABCB1, COX1, CYP11A1 (PMID 27474255)

Beauvericin results in decreased activity of protein:
- ABCB1 (PMID 27474255)

Effects on cell and tissue processes:
- beauvericin results in decreased blastocyst formation, in Embryo, Mammalian, Cells, Cultured (PMID 27474255)
- beauvericin results in decreased embryonic cleavage, in Embryo, Mammalian, Cells, Cultured (PMID 27474255)
- beauvericin results in increased positive regulation of cell death, in HT29 Cells (PMID 27474255)
- beauvericin results in increased positive regulation of cell death, in Oocytes, Cells, Cultured (PMID 27474255)
- beauvericin results in increased positive regulation of cell death, in Cumulus Cells, Cells, Cultured (PMID 27474255)
- beauvericin results in increased positive regulation of cell death, in Morula, Cells, Cultured (PMID 27474255)
- beauvericin results in decreased positive regulation of cell growth, in Cumulus Cells, Cells, Cultured (PMID 27474255)
- beauvericin results in decreased positive regulation of meiotic cell cycle process involved in oocyte maturation, in Oocytes, Cells, Cultured (PMID 27474255)
- beauvericin results in decreased positive regulation of progesterone biosynthetic process, in Cumulus Cells, Cells, Cultured (PMID 27474255)
